arborinine
Homo sapiens, Comparative Toxicogenomics Database, MeSH C022784

Effects on cell and tissue processes:
- [Ribavirin affects heterocycle metabolic process] which results in decreased abundance of arborinine, in Lung, Cell Line, Tumor (PMID 36529159)
